Cobicistat
Mus musculus, Comparative Toxicogenomics Database, MeSH D000069547

Interactions in context:
- [Rifampin co-treated with Cobicistat] results in increased expression of ATF3 mRNA (PMID 33629115)
- [Rifampin co-treated with Cobicistat] results in increased expression of BAX mRNA (PMID 33629115)
- [Rifampin co-treated with Cobicistat] results in increased expression of CBR3 mRNA (PMID 33629115)
- [1,4-bis(2-(3,5-dichloropyridyloxy))benzene co-treated with Cobicistat] results in increased expression of DDIT3 mRNA (PMID 33629115)
- [Rifampin co-treated with Cobicistat] results in increased expression of DDIT3 mRNA (PMID 33629115)
- [Rifampin co-treated with Cobicistat] results in increased expression of GPX2 mRNA (PMID 33629115)
- [1,4-bis(2-(3,5-dichloropyridyloxy))benzene co-treated with Cobicistat] results in increased expression of HSPA5 mRNA (PMID 33629115)
- [Rifampin co-treated with Cobicistat] results in increased expression of HSPA5 mRNA (PMID 33629115)
- [1,4-bis(2-(3,5-dichloropyridyloxy))benzene results in increased activity of NR1I3 protein] which results in increased susceptibility to Cobicistat (PMID 33629115)
- [Rifampin co-treated with Cobicistat] results in increased expression of TNFRSF10B mRNA (PMID 33629115)

Effects on cell and tissue processes:
- [[[1,4-bis(2-(3,5-dichloropyridyloxy))benzene results in increased activity of NR1I3 protein] which results in increased expression of CYP3A4 protein] which results in increased susceptibility to Cobicistat] which results in increased positive regulation of cell death, in Liver, Hepatocytes (PMID 33629115)
- [[[Rifampin results in increased activity of NR1I2 protein] which results in increased activity of CYP3A4 protein] which results in increased metabolism of and results in increased activity of and results in increased susceptibility to Cobicistat] which results in increased positive regulation of cell death, in Liver, Hepatocytes (PMID 33629115)
